Protein complexes predicted from mass spectrometry experiments, hu.MAP 3.0, confidence level 6 of 6 (1 is the highest)
Organism: Homo sapiens

Complex 15089.1: SNX17, SEZ6, RHEX, SEZ6L
Complex 15090.1: SAG, ARRB2, ARR3, ARRB1, NOLC1, PLEKHA2
Complex 15091.1: CAPN5, PHTF2, GPR156, TIFA, PHTF1
Complex 15092.1: SUPT7L, MAMDC4, PLAC1
Complex 15093.1: AREL1, IL22RA1
Complex 15094.1: KCNA4, ZNF362, UNC5B, ZFP64
Complex 15095.1: EPOP, PHF1, EED, IL1A, SMARCA1, BPTF, SUZ12, EZH2, SKIDA1, PHF19, MAMDC4, AEBP2, EZH1, JARID2, LCOR, BAZ2A, MTF2
Complex 15096.1: A1A4F0, IFI35, PIK3R6, TRIM72, ASRGL1
Complex 15097.1: A8MT79, AUNIP
Complex 15098.1: NEMP2, RGPD2, NUTF2, RAN, TAGLN, RGPD4
Complex 15099.1: CREG1, RASAL1, AGA, SH2D3A, NT5C1A
Complex 15100.1: ERI2, TPH1, TPH2, DNAJC12
Complex 15101.1: UBA1, UBE2L3
Complex 15102.1: JTB, STEAP3, PARM1, SLC39A13
Complex 15103.1: SULT1C2, SULT1A4, SULT1A1, SULT1A2, SULT1C3, SULT4A1
Complex 15104.1: LCK, RFESD, RSPH9
Complex 15105.1: MME, SLC10A7
Complex 15106.1: VPS4B, ARL16, VPS9D1, CAPN7
Complex 15107.1: WDR47, SYS1, FAIM
Complex 15108.1: CYP2A13, TIMM10B
Complex 15109.1: TRIM38, IFNG, WBP2
Complex 15110.1: PABPN1L, PMPCB, NPPB, CA5A, PMPCA, ODAPH, PITRM1, MEI1, CGB2, ZNF843, KCNV2, NUDT8, MIPEP, SOST, MAGIX
Complex 15111.1: TNNC2, CD300C, DTD1, MAML1, CNPPD1
Complex 15112.1: BCHE, PRIMA1, TTC9
Complex 15113.1: PPP1R15B, FAAH, C2CD2L, AREL1, ADCY3, IL18RAP, CTDNEP1, HMGCR, EPHX1, CYP19A1, SREBF1, PIGA, ENTREP3, SREBF2, PDE3B, PIGH, SQLE, KCNJ8, CYP51A1, SLC4A8, FNDC3B, XKR6, SLC27A3, ABCC10, TMEM268, RETSAT, TMC6, GHDC, PDZD8, ST7L, CCDC107, BTN2A2, ZNRF4, ABCC2, GRAMD1A, NUS1, ZDHHC12, CIB1, PIGQ, ESYT1, NDC1, LTAP1, PCNX3, ABCB9, ATP13A2, CYP26B1, ST7, TYW1, CLCA2, TMX2, DHRS7, SNX14, TEX264
Complex 15114.1: CIMIP4, UGT1A9, RTL9, HAPLN3, UGT1A7, UGT1A10, UGT1A8, ZFP69B
Complex 15115.1: TNNC2, CD300C, DTD1, MAML1, IFI27L1, CNPPD1, C9orf78
Complex 15116.1: HOXC4, HOXB5
Complex 15117.1: BCKDK, MYL10
Complex 15118.1: MAGEA3, MAGEA6, OMP, BACC1, HMGXB4
Complex 15119.1: ARHGAP19, PIWIL4, PIWIL1, TDRKH
Complex 15120.1: AHSA1, IRF3, MAP6
Complex 15121.1: ZNF528, ZNF467, MTERF1, ZFP30
Complex 15122.1: KCNA4, ZNF362, CCDC112, ZFP64
Complex 15123.1: CAMLG, SLC7A14
Complex 15124.1: NPHS1, PKD1L2, KIAA1191
Complex 15125.1: MARCHF6, GLRA2, ZDHHC7
Complex 15126.1: GET1, KLRC4, C1QL1, ADGRL1, ABHD16A, SLC4A2, GP1BB, GP9, CD1E, GJA1, CHRNB2, KLRC2, CHRNA3, GABRA3, PTGIR, CHRNA4, HTR3A, MFAP3, GABRE, ENTREP3, OCA2, CHRND, TUSC3, FZD2, KCNJ8, SGCB, ALG11, ITPRIPL2, UGT3A2, ZACN, SLC39A12, MPPE1, DIPK1A, DIPK1B, PLPPR3, C6orf89, TMPPE, TMTC3, PGAP1, ERMP1, DPY19L4, TMC4, TMEM179B, RNF130, TMEM219, LRRC8A, ADGRG5, SLC15A4, PNLDC1, SIDT2, MCOLN3, BTN2A2, HTR3C, EDA, NXPE3, GRAMD1A, C1GALT1C1, SLC47A1, SLC41A3, KCNK16, GPR21, ABCA3, SLC29A1, LMF2, FICD, SLC12A9, SEC11C, COA1, TMX4, S1PR5, PIGM, XKR8, ALG9, CNNM1, TMEM39A, TMEM59L, POMT2, DSE, CCPG1, ENTPD4, TMED7, POMT1
Complex 15127.1: KCNAB3, MAPK8, MAPK9, DUSP8, KCTD14
Complex 15128.1: EPOP, CDK2AP1, HAT1, TNRC18, PHF1, KDM1A, SIN3B, ZNF217, SAP30, EED, MTA2, MBD3, SMARCA1, ARID4A, KDM5A, TCF7, CTBP2, FOXK1, FOXK2, MXD1, RBBP4, BPTF, CHD3, MTA1, HDAC1, NPAT, GSE1, CHD4, SHPRH, SUZ12, EZH2, RBBP7, SKIDA1, ZNF423, ARID4B, BRMS1L, PHF19, PWWP2B, AEBP2, ZNF704, EMSY, GATAD2A, TGIF2LX, CCDC71, RCOR2, ZBTB2, MBD3L2, CHD5, ZNF296, GATAD1, MBD3L1, GATAD2B, ZNF592, ZNF516, RREB1, HDAC2, EZH1, JARID2, PHF21A, PHF21B, LCOR, ZNF521, ZNF512B, PWWP2A, TRERF1, PHF12, SIN3A, MTA3, SALL3, BCL11B, TGIF2, SAP130, ING2, BCL11A, SUDS3, EHMT1, SAP30L, BRMS1, SINHCAF, SALL1, HMG20B, BAHCC1, RCOR3, RERE, ZNF219, MBD2, DKK2, ZMYM2, TRPS1, SFMBT1, ZNF639, SALL4, ING1, RCOR1, CASP8AP2, MTF2
